AHSP: pathway-derived functional interactions
Reactome functional interaction network. Organism: Homo sapiens.

- AHSP is acted on by [expression control] GATA1.
- AHSP is functionally linked, without direction, to [same reaction] HBA1, HBA2.